The pH-sensitive Imidazole Derivitive Ion Carrier (IDIC) Family (TC 2.B.100)
============================================================

Transporter Classification Database family. Class 2: Electrochemical Potential-driven Transporters; subclass 2.B: Nonribosomally synthesized porters.

The pH-sensitive Imidazole Derivitive Ion Carrier (IDIC) Family Imidazole-derivitized ion channels that transport chloride via self-assembly have been reported (Zheng et al. 2020, Kumar and Madhavan 2023). Based on single-crystal X-ray diffraction of imidazole derivative 3, an ion-binding channel formed by a hydrogen-bonding interaction between two histidine units. This self-assembly is capable of trapping water/chloride in a void of about 5 Å. The transport activities of imidazole derivatives 1 and 2 were found to be good at pH 7.4, decreased at pH 8.4 and maximal at pH 11.4. The transport mechanism was found to change with pH. At lower pH, the channels are protonated and show H+/Cl co-transport (symport), suggesting a carrier mechanism. At pH 8.4, the NH groups are deprotonated, and the ion-transport activity of the neutral molecules decreases. At pH 11.4, as the concentration of OH increases Cl/OH antiport was observed (Kumar and Madhavan 2023). The molecules also showed voltage-dependent ion transport, making them uniquely dual-responsive, analogous to the natural protein, ClIC1 (see TC# 1.A.12.1.2).